TMEM74B: innate immunity interactions
Curated in InnateDB. Organism: Homo sapiens.

TMEM74B interacts with EGR1 (physical association; TMEM74B dna). chromatin immunoprecipitation assay, prostate cancer cell line, PMID 19032775